A human gene variant entry

Variations
  mutations; OmimVar: 151443

Networks
  JAK-STAT signaling (nt06518)

Diseases
  Stuve-Wiedemann syndrome (H00462)

This variant is LIFR mutation.
KEGG variant 3977v1, Homo sapiens
Type: Loss of function
Gene: LIFR  LIF receptor subunit alpha

References
  Dagoneau N et al. Null leukemia inhibitory factor receptor (LIFR) mutations in Stuve-Wiedemann/Schwartz-Jampel type 2 syndrome. Am J Hum Genet 74:298-305 (2004) doi:10.1086/381715
